Automatic matches of the figure's words to Homo sapiens gene names (unchecked): ADRB2, HTR2A, HTR2C, LEP, HTR3A, HTR3D, SLC6A4, LEPR, LIPC, EDNRA

Caption: The genes identified from the enrichment analysis were significantly associated with OSA comorbidities. Ingenuity Pathway Analysis was used to create gene-disease network. The selected candidate genes (n = 23) were significantly associated with anxiety disorders (2.8E−24), obesity (1.65E−23), obsessive-compulsive disorder (8.77E−21), dyslipidemia (5.87E−20), social anxiety disorder (1.28E−18), type 2 diabetes (5.14E−18), blood pressure (3.25E−17), eating disorder (3.75E−15), depression (3.61E−14), and metabolic syndrome (1.10E−13).
Paper: Systems Biology Genetic Approach Identifies Serotonin Pathway as a Possible Target for Obstructive Sleep Apnea: Results from a Literature Search Review. Ram Jagannathan, et al. Sleep Disord. 2017;2017:6768323. PMC5625807, Figure 2
Pathway figure: Genes identified from the enrichment analysis were significantly associated with OSA comorbidities
